Curated chemical-gene interactions, Comparative Toxicogenomics Database
Organism: Mus musculus

The compound results in increased expression of mRNA:
- Acox1, Lipe, Mlxipl, Nr1i2, Pnpla2, Ppara, Srebf2 (PMID 33487623)
- Cd36, Pck2, Pdk4, Srebf1, Tnf (PMID 27960282)
- Cyp2b10 (PMID 36320626)

The compound results in decreased expression of mRNA:
- Ar, Cyp11a1, Cyp17a1, Hmgcr, Star, Tspo (PMID 31780179)
- Ppara, Slc2a4 (PMID 27960282)
- Acox1 (PMID 33487623)

The compound affects the methylation of promoter:
- Apc, Cdh1, Cdkn2a, Mlh1, Rarb, Timp3 (PMID 33865946)

The compound results in decreased expression of protein:
- Camkk2, Ppargc1a, Sirt1 (PMID 27960282)
- Ar (PMID 31780179)

The compound results in increased secretion of protein:
- Ins1, Lep (PMID 27960282)

The compound results in increased phosphorylation of protein:
- Mapk1, Mapk3 (PMID 12460746)

The compound results in increased expression of protein:
- Gpt (PMID 39842396)

Interactions in context:
- [the compound co-treated with Dietary Fats] results in increased expression of ACACB mRNA (PMID 33487623)
- LIF protein affects the reaction [the compound affects the methylation of APC promoter] (PMID 33865946)
- Dietary Fats promotes the reaction [the compound results in decreased expression of CAMKK2 protein] (PMID 27960282)
- [the compound co-treated with Dietary Fats] results in decreased expression of CD36 mRNA (PMID 33487623)
- [the compound co-treated with Dietary Fats] results in increased expression of CD36 mRNA (PMID 33487623)
- LIF protein affects the reaction [the compound affects the methylation of CDH1 promoter] (PMID 33865946)
- LIF protein affects the reaction [the compound affects the methylation of CDKN2A promoter] (PMID 33865946)
- [the compound co-treated with Dietary Fats] results in increased expression of CIDEA mRNA (PMID 33487623)
- [the compound co-treated with Dietary Fats] results in increased expression of CYP3A11 mRNA (PMID 33487623)
- [the compound co-treated with Dietary Fats] results in increased expression of ELOVL6 mRNA (PMID 33487623)
- [the compound co-treated with Dietary Fats] results in decreased expression of FABP4 mRNA (PMID 33487623)
- [the compound co-treated with Dietary Fats] results in increased expression of FAS mRNA (PMID 33487623)
- [the compound co-treated with Cadmium] results in increased expression of GPT protein (PMID 39842396)
- [the compound co-treated with Dietary Fats] results in increased expression of GPT protein (PMID 33487623)
- [the compound co-treated with Dietary Fats] results in decreased expression of GST mRNA (PMID 33487623)
- [the compound co-treated with Dietary Fats] results in decreased expression of IL1B mRNA (PMID 33487623)
- [the compound co-treated with Dietary Fats] results in decreased expression of IL6 mRNA (PMID 33487623)
- Dietary Fats promotes the reaction [the compound results in increased secretion of INS1 protein] (PMID 27960282)
- the compound promotes the reaction [Dietary Fats results in increased secretion of INS1 protein] (PMID 27960282)
- Dietary Fats promotes the reaction [the compound results in increased secretion of LEP protein] (PMID 27960282)
- the compound promotes the reaction [Dietary Fats results in increased secretion of LEP protein] (PMID 27960282)
- LIF protein affects the reaction [the compound affects the methylation of MLH1 promoter] (PMID 33865946)
- LIF protein affects the reaction [the compound affects the methylation of RARB promoter] (PMID 33865946)
- LIF protein affects the reaction [the compound affects the methylation of TIMP3 promoter] (PMID 33865946)
- NR1I3 results in decreased abundance of the compound (PMID 36320626)
- Dietary Fats promotes the reaction [the compound results in increased expression of PCK2 mRNA] (PMID 27960282)
- the compound promotes the reaction [Dietary Fats results in increased expression of PCK2 mRNA] (PMID 27960282)
- [mancozeb co-treated with the compound] results in increased expression of PRL protein (PMID 24530807)
- [the compound co-treated with Dietary Fats] results in decreased expression of SOD1 mRNA (PMID 33487623)
- [the compound co-treated with Dietary Fats] results in increased expression of SREBF2 mRNA (PMID 33487623)
- [the compound co-treated with Dietary Fats] results in decreased expression of TFAP2A mRNA (PMID 33487623)
- Dietary Fats promotes the reaction [the compound results in increased expression of TNF mRNA] (PMID 27960282)
- the compound promotes the reaction [Dietary Fats results in increased expression of TNF mRNA] (PMID 27960282)
- [mancozeb co-treated with the compound] results in increased expression of TSHB protein (PMID 24530807)

Effects on cell and tissue processes:
- Dietary Fats promotes the reaction [[the compound results in decreased AMP-activated protein kinase activity] which results in decreased acetyl-CoA carboxylase activity], in Liver (PMID 27960282)
- the compound promotes the reaction [[Dietary Fats results in decreased AMP-activated protein kinase activity] which results in decreased acetyl-CoA carboxylase activity], in Liver (PMID 27960282)
- [the compound results in decreased AMP-activated protein kinase activity] which results in decreased acetyl-CoA carboxylase activity, in Adipose Tissue, White (PMID 27960282)
- [the compound results in decreased AMP-activated protein kinase activity] which results in decreased acetyl-CoA carboxylase activity, in Liver (PMID 27960282)
- the compound affects adult locomotory behavior (PMID 11708903)
- the compound analog affects adult locomotory behavior (PMID 11708903)
- Cadmium inhibits the reaction [[the compound affects amine metabolic process] which results in increased abundance of phytosphingosine], in Liver (PMID 39842396)
- the compound affects amine metabolic process, in Liver (PMID 39842396)
- [the compound affects amine metabolic process] which results in increased abundance of phytosphingosine, in Liver (PMID 39842396)
- Dietary Fats promotes the reaction [the compound results in decreased AMP-activated protein kinase activity], in Adipose Tissue, White (PMID 27960282)
- Dietary Fats promotes the reaction [the compound results in decreased AMP-activated protein kinase activity], in Liver (PMID 27960282)
- Dietary Fats promotes the reaction [[the compound results in decreased AMP-activated protein kinase activity] which results in decreased positive regulation of peptidyl-serine phosphorylation], in Liver (PMID 27960282)
- the compound promotes the reaction [Dietary Fats results in decreased AMP-activated protein kinase activity], in Liver (PMID 27960282)
- the compound promotes the reaction [[Dietary Fats results in decreased AMP-activated protein kinase activity] which results in decreased positive regulation of peptidyl-serine phosphorylation], in Liver (PMID 27960282)
- the compound results in decreased AMP-activated protein kinase activity, in Adipose Tissue, White (PMID 27960282)
- the compound results in decreased AMP-activated protein kinase activity, in Liver (PMID 27960282)
- [the compound results in decreased AMP-activated protein kinase activity] which results in decreased positive regulation of peptidyl-serine phosphorylation, in Adipose Tissue, White (PMID 27960282)
- [the compound results in decreased AMP-activated protein kinase activity] which results in decreased positive regulation of peptidyl-serine phosphorylation, in Liver (PMID 27960282)
- the compound results in decreased aromatase activity, in Serum (PMID 31780179)
- [Cadmium co-treated with the compound] affects carboxylic acid metabolic process, in Liver (PMID 39842396)
- [[Cadmium co-treated with the compound] affects carboxylic acid metabolic process] which results in decreased abundance of Diethylhexyl Phthalate, in Liver (PMID 39842396)
- the compound affects carboxylic acid metabolic process, in Liver (PMID 39842396)
- [the compound affects carboxylic acid metabolic process] which results in decreased abundance of Diethylhexyl Phthalate, in Liver (PMID 39842396)
- [mancozeb co-treated with the compound] results in increased cholesterol biosynthetic process, in Plasma (PMID 24530807)
- the compound affects cholesterol metabolic process, in Testis (PMID 31780179)
- the compound affects cholesterol metabolic process, in Serum (PMID 31780179)
- [the compound affects cholesterol metabolic process] which results in decreased abundance of Cholesterol, in Testis (PMID 31780179)
- [the compound affects cholesterol metabolic process] which results in decreased abundance of Cholesterol, LDL, in Serum (PMID 31780179)
- [Cadmium co-treated with the compound] affects creatinine metabolic process, in Serum (PMID 39842396)
- [[Cadmium co-treated with the compound] affects creatinine metabolic process] which results in increased abundance of Creatinine, in Serum (PMID 39842396)
- the compound affects creatinine metabolic process, in Serum (PMID 39842396)
- [the compound affects creatinine metabolic process] which results in increased abundance of Creatinine, in Serum (PMID 39842396)
- the compound affects estrogen metabolic process, in Serum (PMID 31780179)
- [the compound affects estrogen metabolic process] which results in decreased abundance of Estradiol, in Serum (PMID 31780179)
- the compound affects ether metabolic process, in Liver (PMID 39842396)
- [the compound affects ether metabolic process] which results in decreased abundance of niranthin, in Liver (PMID 39842396)
- [the compound co-treated with Cadmium] affects ether metabolic process, in Liver (PMID 39842396)
- [[the compound co-treated with Cadmium] affects ether metabolic process] which results in decreased abundance of niranthin, in Liver (PMID 39842396)
- the compound affects flavonoid metabolic process, in Liver (PMID 39842396)
- [the compound affects flavonoid metabolic process] which results in decreased abundance of Genistein, in Liver (PMID 39842396)
- [the compound co-treated with Cadmium] affects flavonoid metabolic process, in Liver (PMID 39842396)
- [[the compound co-treated with Cadmium] affects flavonoid metabolic process] which results in decreased abundance of Genistein, in Liver (PMID 39842396)
- the compound results in decreased glucose homeostasis, in Serum (PMID 27960282)
- [the compound results in decreased glucose homeostasis] which results in increased abundance of Blood Glucose, in Serum (PMID 27960282)
- [Cadmium co-treated with the compound] results in decreased glutathione peroxidase activity, in Kidney (PMID 39842396)
- [Cadmium co-treated with the compound] results in decreased glutathione peroxidase activity, in Liver (PMID 39842396)
- the compound results in decreased glutathione peroxidase activity, in Kidney (PMID 39842396)
- the compound results in decreased glutathione peroxidase activity, in Liver (PMID 39842396)
- [the compound co-treated with endotoxin, Escherichia coli] results in increased leukocyte migration, in Lung (PMID 27265821)
- [Cadmium co-treated with the compound] affects lipid metabolic process, in Liver (PMID 39842396)
- [[Cadmium co-treated with the compound] affects lipid metabolic process] which results in decreased abundance of Docosahexaenoic Acids, in Liver (PMID 39842396)
- [[Cadmium co-treated with the compound] affects lipid metabolic process] which results in decreased abundance of stearoylethanolamide, in Liver (PMID 39842396)
- the compound affects lipid metabolic process, in Liver (PMID 39842396)
- the compound affects lipid metabolic process, in Kidney (PMID 39842396)
- [the compound affects lipid metabolic process] which results in decreased abundance of Docosahexaenoic Acids, in Liver (PMID 39842396)
- [the compound affects lipid metabolic process] which results in decreased abundance of Docosahexaenoic Acids, in Kidney (PMID 39842396)
- [the compound affects lipid metabolic process] which results in decreased abundance of Linolenic Acids, in Kidney (PMID 39842396)
- [the compound affects lipid metabolic process] which results in decreased abundance of n-benzyl palmitamide, in Kidney (PMID 39842396)
- [the compound affects lipid metabolic process] which results in decreased abundance of Oleic Acid, in Kidney (PMID 39842396)
- [the compound affects lipid metabolic process] which results in decreased abundance of Palmitic Acid, in Kidney (PMID 39842396)
- [the compound affects lipid metabolic process] which results in decreased abundance of stearoylethanolamide, in Liver (PMID 39842396)
- [the compound affects lipid metabolic process] which results in decreased abundance of stearoylethanolamide, in Kidney (PMID 39842396)
- [the compound co-treated with Cadmium] affects lipid metabolic process, in Kidney (PMID 39842396)
- [[the compound co-treated with Cadmium] affects lipid metabolic process] which results in decreased abundance of Docosahexaenoic Acids, in Kidney (PMID 39842396)
- [[the compound co-treated with Cadmium] affects lipid metabolic process] which results in decreased abundance of Linolenic Acids, in Kidney (PMID 39842396)
- [[the compound co-treated with Cadmium] affects lipid metabolic process] which results in decreased abundance of n-benzyl palmitamide, in Kidney (PMID 39842396)
- [[the compound co-treated with Cadmium] affects lipid metabolic process] which results in decreased abundance of Oleic Acid, in Kidney (PMID 39842396)
- [[the compound co-treated with Cadmium] affects lipid metabolic process] which results in decreased abundance of Palmitic Acid, in Kidney (PMID 39842396)
- [[the compound co-treated with Cadmium] affects lipid metabolic process] which results in decreased abundance of stearoylethanolamide, in Kidney (PMID 39842396)
- Cadmium inhibits the reaction [[the compound results in increased lipid oxidation] which results in increased abundance of Malondialdehyde], in Liver (PMID 39842396)
- the compound inhibits the reaction [[Cadmium results in increased lipid oxidation] which results in increased abundance of Malondialdehyde], in Liver (PMID 39842396)
- the compound results in increased lipid oxidation, in Liver (PMID 39842396)
- [the compound results in increased lipid oxidation] which results in increased abundance of Malondialdehyde, in Liver (PMID 39842396)
- the compound affects locomotion involved in locomotory behavior (PMID 11708903)
- the compound analog affects locomotion involved in locomotory behavior (PMID 11708903)
- the compound affects metabolic process, in Plasma (PMID 34509577)
- the compound affects metabolic process, in Brain (PMID 34509577)
- the compound affects metabolic process, in Embryo, Mammalian (PMID 34509577)
- [the compound affects metabolic process] which results in increased abundance of the compound metabolite, in Embryo, Mammalian (PMID 34509577)
- [the compound affects metabolic process] which results in increased abundance of the compound metabolite, in Plasma (PMID 34509577)
- [the compound affects metabolic process] which results in increased abundance of the compound metabolite, in Brain (PMID 34509577)
- the compound affects microglial cell activation, in Dentate Gyrus, Microglia (PMID 30693975)
- the compound results in increased negative regulation of cell population proliferation, in Dentate Gyrus (PMID 30693975)
- the compound results in increased negative regulation of neurogenesis, in Dentate Gyrus (PMID 30693975)
- the compound results in increased negative regulation of prostaglandin biosynthetic process, in Sertoli Cells, Cell Line (PMID 26359731)
- Dietary Fats promotes the reaction [the compound results in increased positive regulation of cell size], in Adipocytes, White (PMID 27960282)
- the compound promotes the reaction [Dietary Fats results in increased positive regulation of cell size], in Adipocytes, White (PMID 27960282)
- the compound results in increased positive regulation of cell size, in Adipocytes, White (PMID 27960282)
- the compound results in increased positive regulation of eating behavior (PMID 27960282)
- Dietary Fats promotes the reaction [the compound results in increased positive regulation of insulin secretion involved in cellular response to glucose stimulus], in Serum (PMID 27960282)
- the compound promotes the reaction [Dietary Fats results in increased positive regulation of insulin secretion involved in cellular response to glucose stimulus], in Serum (PMID 27960282)
- the compound results in increased positive regulation of insulin secretion involved in cellular response to glucose stimulus, in Serum (PMID 27960282)
- Dietary Fats promotes the reaction [the compound results in increased positive regulation of multicellular organism growth] (PMID 27960282)
- the compound promotes the reaction [Dietary Fats results in increased positive regulation of multicellular organism growth] (PMID 27960282)
- the compound results in increased positive regulation of multicellular organism growth (PMID 27960282)
- Dietary Fats inhibits the reaction [the compound results in increased positive regulation of organ growth], in Kidney (PMID 27960282)
- [the compound co-treated with Dietary Fats] results in decreased positive regulation of organ growth, in Pancreas (PMID 27960282)
- the compound inhibits the reaction [Dietary Fats results in increased positive regulation of organ growth], in Kidney (PMID 27960282)
- the compound promotes the reaction [Dietary Fats results in increased positive regulation of organ growth], in Intra-Abdominal Fat (PMID 27960282)
- the compound promotes the reaction [Dietary Fats results in increased positive regulation of organ growth], in Subcutaneous Fat (PMID 27960282)
- the compound results in increased positive regulation of organ growth, in Kidney (PMID 27960282)
- the compound results in increased positive regulation of organ growth, in Intra-Abdominal Fat (PMID 27960282)
- the compound results in increased positive regulation of organ growth, in Subcutaneous Fat (PMID 27960282)
- the compound affects purine nucleoside metabolic process, in Liver (PMID 39842396)
- the compound affects purine nucleoside metabolic process, in Kidney (PMID 39842396)
- [the compound affects purine nucleoside metabolic process] which results in decreased abundance of Guanosine, in Liver (PMID 39842396)
- [the compound affects purine nucleoside metabolic process] which results in decreased abundance of Guanosine, in Kidney (PMID 39842396)
- [the compound co-treated with Cadmium] affects purine nucleoside metabolic process, in Kidney (PMID 39842396)
- [[the compound co-treated with Cadmium] affects purine nucleoside metabolic process] which results in decreased abundance of n-benzyl palmitamide, in Kidney (PMID 39842396)
- [Cadmium co-treated with the compound] affects purine nucleotide metabolic process, in Liver (PMID 39842396)
- [[Cadmium co-treated with the compound] affects purine nucleotide metabolic process] which results in decreased abundance of Guanosine, in Liver (PMID 39842396)
- the compound results in increased response to dietary excess (PMID 27960282)
- [the compound results in increased response to dietary excess] which results in increased susceptibility to Dietary Fats (PMID 27960282)
- [Dietary Fats results in increased response to insecticide] which results in increased susceptibility to the compound (PMID 27960282)
- Dietary Fats inhibits the reaction [the compound results in decreased response to insulin], in Serum (PMID 27960282)
- the compound promotes the reaction [Dietary Fats results in decreased response to insulin], in Serum (PMID 27960282)
- the compound results in decreased response to insulin, in Serum (PMID 27960282)
- Cadmium promotes the reaction [the compound results in decreased superoxide dismutase activity], in Kidney (PMID 39842396)
- [the compound co-treated with Cadmium] results in decreased superoxide dismutase activity, in Liver (PMID 39842396)
- [the compound co-treated with Cadmium] results in decreased superoxide dismutase activity, in Kidney (PMID 39842396)
- the compound promotes the reaction [Cadmium results in decreased superoxide dismutase activity], in Kidney (PMID 39842396)
- the compound results in decreased superoxide dismutase activity, in Kidney (PMID 39842396)
- the compound results in decreased superoxide dismutase activity, in Liver (PMID 39842396)
- the compound affects terpene metabolic process, in Liver (PMID 39842396)
- [the compound affects terpene metabolic process] which results in decreased abundance of sclareol, in Liver (PMID 39842396)
- [the compound co-treated with Cadmium] affects terpene metabolic process, in Liver (PMID 39842396)
- [[the compound co-treated with Cadmium] affects terpene metabolic process] which results in decreased abundance of sclareol, in Liver (PMID 39842396)
- the compound affects testosterone biosynthetic process, in Serum (PMID 31780179)
- [the compound affects testosterone biosynthetic process] which results in decreased abundance of Testosterone, in Serum (PMID 31780179)
- the compound affects thiamine metabolic process, in Liver (PMID 39842396)
- [the compound affects thiamine metabolic process] which results in decreased abundance of Thiamine Monophosphate, in Liver (PMID 39842396)
- [the compound co-treated with Cadmium] affects thiamine metabolic process, in Liver (PMID 39842396)
- [[the compound co-treated with Cadmium] affects thiamine metabolic process] which results in decreased abundance of Thiamine Monophosphate, in Liver (PMID 39842396)
- [mancozeb co-treated with the compound] affects thyroid hormone generation, in Plasma (PMID 24530807)
- [mancozeb co-treated with the compound] results in increased triglyceride biosynthetic process, in Plasma (PMID 24530807)
- [the compound co-treated with Dietary Fats] results in decreased triglyceride homeostasis, in Blood, Serum (PMID 33487623)
- the compound results in decreased triglyceride homeostasis, in Serum (PMID 27960282)
- [the compound results in decreased triglyceride homeostasis] which results in increased abundance of Triglycerides, in Serum (PMID 27960282)
- [Cadmium co-treated with the compound] affects urate metabolic process, in Serum (PMID 39842396)
- [[Cadmium co-treated with the compound] affects urate metabolic process] which results in increased abundance of Uric Acid, in Serum (PMID 39842396)
- the compound affects urate metabolic process, in Serum (PMID 39842396)
- [the compound affects urate metabolic process] which results in increased abundance of Uric Acid, in Serum (PMID 39842396)
- [Cadmium co-treated with the compound] affects urea metabolic process, in Serum (PMID 39842396)
- [[Cadmium co-treated with the compound] affects urea metabolic process] which results in increased abundance of Urea, in Serum (PMID 39842396)
- the compound affects urea metabolic process, in Serum (PMID 39842396)
- [the compound affects urea metabolic process] which results in increased abundance of Urea, in Serum (PMID 39842396)

Compound: imidacloprid (MeSH C082359)
